urad (ZFIN:ZDB-GENE-070112-472)
GO-CAM causal activity model. Organism: Danio rerio.

Annotated activities:
- urad has 2-oxo-4-hydroxy-4-carboxy-5-ureidoimidazoline decarboxylase activity [direct assay: PMID 28508122]